Glycan: (GlcNAc)1 (Man)9 (Asn)1
KEGG glycan G11035

Properties
* Mass: 1662.5 (Asn)
* Composition: (GlcNAc)1 (Man)9 (Asn)1

Cross-references
* CCSD
* GlyTouCan: G25577BM
* JCGGDB: JCGG-STR001017
